Reaction: phosphatidylethanolamine ditetradecanoyl + H2O = tetradecanoate + 2-Acyl-sn-glycero-3-phosphoethanolamine tetradecanoyl
Not balanced or not checked.
Compounds:
- phosphatidylethanolamine ditetradecanoyl (MNXM162700; seedM:cpd15529)
- H2O (WATER; mnx:WATER), H2O, charge 0, SMILES [H]O[H]
- tetradecanoate (MNXM314; chebi:30807), C14H27O2, charge -1, SMILES CCCCCCCCCCCCCC(=O)[O-]
- 2-Acyl-sn-glycero-3-phosphoethanolamine tetradecanoyl (MNXM3446; seedM:cpd15337)

The same reaction in each source database:
- ModelSEED: H2O + phosphatidylethanolamine ditetradecanoyl = H+ + Myristic acid + 2-Acyl-sn-glycero-3-phosphoethanolamine tetradecanoyl

Names: Phospholipase A1 (phosphatidylethanolamine, n-C14:0) (periplasm); PLIPA1E140pp; Phospholipase A1 (phosphatidylethanolamine, n-C14:0); phospholipase A1
EC numbers: 3.1.1.32 (phospholipase A1)
Source identifiers: ModelSEED rxn09131
MetaNetX MNXR135949
